Pathway: L-proline biosynthesis
Organism: Burkholderia mallei (strain ATCC 23344)

Class: Amino-acid biosynthesis

Sub-pathway: L-glutamate 5-semialdehyde from L-glutamate
Step 1 of 2: Glutamate 5-kinase, gene proB (BMA2520), UniProt Q62GV5, EC 2.7.2.11
  L-glutamate + ATP = L-glutamyl 5-phosphate + ADP [RHEA:14877]
  Location: Cytoplasm
  Function: Catalyzes the transfer of a phosphate group to glutamate to form L-glutamate 5-phosphate.
  Evidence for the pathway: by sequence model
Step 2 of 2: Gamma-glutamyl phosphate reductase, gene proA (BMA2450), UniProt Q62H23, EC 1.2.1.41
  L-glutamate 5-semialdehyde + phosphate + NADP(+) = L-glutamyl 5-phosphate + NADPH + H(+) [RHEA:19541]
  Location: Cytoplasm
  Function: Catalyzes the NADPH-dependent reduction of L-glutamate 5-phosphate into L-glutamate 5-semialdehyde and phosphate. The product spontaneously undergoes cyclization to form 1-pyrroline-5-carboxylate.
  Evidence for the pathway: by sequence model
